Ligand: L-692,429
Type: synthetic organic

Targets:
- ghrelin receptor [GHSR] (agonist; pEC50 7.3-7.6; human; Calcium release, IP3 accumulation.; PMID 15905359)
- ghrelin receptor [Ghsr] (agonist; pEC50 7.2; rat; GH release; PMID 8503009)
- ghrelin receptor [GHSR] (allosteric modulator, positive; pEC50 7.0; human; PMID 15905359)